Isoproterenol (part 5 of 10)
Rattus norvegicus, Comparative Toxicogenomics Database, MeSH D007545

- SB 269970 inhibits the reaction [4-(2-methylthiophenyl)-N-(1,2,3,4-tetrahydronaphthalen-1-yl)-1-piperazinehexanamide inhibits the reaction [Dietary Fats promotes the reaction [Isoproterenol results in increased expression of TGFB1 mRNA]]] (PMID 32329363)
- SB 269970 inhibits the reaction [4-(2-methylthiophenyl)-N-(1,2,3,4-tetrahydronaphthalen-1-yl)-1-piperazinehexanamide inhibits the reaction [Isoproterenol promotes the reaction [Dietary Fats results in increased expression of TGFB1 mRNA]]] (PMID 32329363)
- SB 269970 inhibits the reaction [Dietary Fats promotes the reaction [Isoproterenol results in increased expression of TGFB1 mRNA]] (PMID 32329363)
- SB 269970 inhibits the reaction [Isoproterenol promotes the reaction [Dietary Fats results in increased expression of TGFB1 mRNA]] (PMID 32329363)
- Vorinostat analog inhibits the reaction [Isoproterenol results in increased expression of TGFB1 mRNA] (PMID 38735590)
- [Isoproterenol co-treated with Amiodarone] results in increased expression of THRA mRNA alternative form (PMID 7598731)
- Amiodarone inhibits the reaction [Isoproterenol results in increased expression of THRB mRNA alternative form] (PMID 7598731)
- [Isoproterenol co-treated with Amiodarone] results in increased expression of THRB mRNA alternative form (PMID 7598731)
- natakalim inhibits the reaction [Isoproterenol results in decreased expression of TIMP3 protein] (PMID 27890915)
- anethole inhibits the reaction [Isoproterenol results in increased expression of TLR4 mRNA] (PMID 35430261)
- anethole inhibits the reaction [Isoproterenol results in increased expression of TLR4 protein] (PMID 35430261)
- Metformin inhibits the reaction [Isoproterenol results in increased expression of TLR4 mRNA] (PMID 24842192)
- 4-(2-methylthiophenyl)-N-(1,2,3,4-tetrahydronaphthalen-1-yl)-1-piperazinehexanamide affects the reaction [SB 269970 affects the reaction [Dietary Fats promotes the reaction [Isoproterenol results in increased expression of TNF mRNA]]] (PMID 32329363)
- 4-(2-methylthiophenyl)-N-(1,2,3,4-tetrahydronaphthalen-1-yl)-1-piperazinehexanamide affects the reaction [SB 269970 affects the reaction [Isoproterenol promotes the reaction [Dietary Fats results in increased expression of TNF mRNA]]] (PMID 32329363)
- 4-(2-methylthiophenyl)-N-(1,2,3,4-tetrahydronaphthalen-1-yl)-1-piperazinehexanamide inhibits the reaction [Dietary Fats promotes the reaction [Isoproterenol results in increased expression of TNF mRNA]] (PMID 32329363)
- 4-(2-methylthiophenyl)-N-(1,2,3,4-tetrahydronaphthalen-1-yl)-1-piperazinehexanamide inhibits the reaction [Isoproterenol promotes the reaction [Dietary Fats results in increased expression of TNF mRNA]] (PMID 32329363)
- 5-Methoxypsoralen inhibits the reaction [Isoproterenol results in increased expression of TNF protein] (PMID 35815753)
- alpha-pinene inhibits the reaction [Isoproterenol results in increased expression of TNF protein] (PMID 32602371)
- anethole inhibits the reaction [Isoproterenol results in increased expression of TNF protein] (PMID 35430261)
- Apigenin inhibits the reaction [Isoproterenol results in increased expression of TNF protein] (PMID 30152906)
- Atorvastatin inhibits the reaction [Dietary Fats promotes the reaction [Isoproterenol results in increased expression of TNF mRNA]] (PMID 32329363)
- Atorvastatin inhibits the reaction [Isoproterenol promotes the reaction [Dietary Fats results in increased expression of TNF mRNA]] (PMID 32329363)
- bellidifolin inhibits the reaction [Isoproterenol results in increased expression of TNF mRNA] (PMID 37528096)
- Dietary Fats promotes the reaction [Isoproterenol results in increased expression of TNF mRNA] (PMID 32329363)
- Ellagic Acid inhibits the reaction [Isoproterenol results in increased expression of TNF mRNA] (PMID 21762681)
- Enalapril inhibits the reaction [Isoproterenol results in increased expression of TNF protein] (PMID 30623541)
- erdosteine inhibits the reaction [Isoproterenol results in increased expression of TNF protein] (PMID 33210414)
- ferruginol inhibits the reaction [Isoproterenol results in increased secretion of TNF protein] (PMID 32946155)
- geraniol inhibits the reaction [Isoproterenol results in increased expression of TNF protein] (PMID 35608392)
- Glyburide promotes the reaction [Isoproterenol results in increased expression of TNF protein] (PMID 35305975)
- Hesperidin inhibits the reaction [Isoproterenol results in increased expression of TNF protein] (PMID 30623541)
- ICI 118551 inhibits the reaction [Isoproterenol inhibits the reaction [Lipopolysaccharides results in increased expression of TNF mRNA]] (PMID 10525314, 9688336)
- ICI 118551 inhibits the reaction [Isoproterenol inhibits the reaction [Lipopolysaccharides results in increased expression of TNF protein]] (PMID 10525314)
- Isoproterenol inhibits the reaction [Isoproterenol results in increased expression of TNF protein] (PMID 26277537)
- Isoproterenol inhibits the reaction [lipopolysaccharide, E. coli O26-B6 results in increased secretion of TNF protein] (PMID 15081246)
- Isoproterenol inhibits the reaction [Lipopolysaccharides results in increased expression of TNF mRNA] (PMID 10525314, 15710352, 9688336)
- Isoproterenol inhibits the reaction [Lipopolysaccharides results in increased expression of TNF protein] (PMID 10525314, 11752888)
- Isoproterenol promotes the reaction [Dietary Fats results in increased expression of TNF mRNA] (PMID 32329363)
- Isoproterenol results in increased expression of and results in increased secretion of TNF protein (PMID 24842192)
- mangiferin inhibits the reaction [Isoproterenol results in increased expression of TNF protein] (PMID 19172585)
- mangostin inhibits the reaction [Isoproterenol results in increased expression of TNF protein] (PMID 18424012)
- Metformin inhibits the reaction [Isoproterenol results in increased expression of and results in increased secretion of TNF protein] (PMID 24842192)
- Metformin inhibits the reaction [Isoproterenol results in increased expression of TNF mRNA] (PMID 24842192)
- p-coumaric acid inhibits the reaction [Isoproterenol results in increased expression of TNF mRNA] (PMID 38439645)
- protocatechuic acid inhibits the reaction [Isoproterenol results in increased expression of TNF protein] (PMID 36593721)
- punicalagin inhibits the reaction [Isoproterenol results in increased expression of TNF protein] (PMID 37806379)
- pyrvinium inhibits the reaction [Glyburide promotes the reaction [Isoproterenol results in increased expression of TNF protein]] (PMID 35305975)
- pyrvinium inhibits the reaction [Isoproterenol results in increased expression of TNF protein] (PMID 35305975)
- Quercetin inhibits the reaction [Isoproterenol results in increased expression of TNF protein] (PMID 27527349)
- Rosuvastatin Calcium inhibits the reaction [Isoproterenol results in increased expression of TNF protein] (PMID 32007421, 35130744)
- SB 269970 affects the reaction [Dietary Fats promotes the reaction [Isoproterenol results in increased expression of TNF mRNA]] (PMID 32329363)
- SB 269970 affects the reaction [Isoproterenol promotes the reaction [Dietary Fats results in increased expression of TNF mRNA]] (PMID 32329363)
- Sirolimus inhibits the reaction [Isoproterenol results in increased expression of TNF mRNA] (PMID 25045214)
- Sirolimus inhibits the reaction [Isoproterenol results in increased expression of TNF protein] (PMID 25045214)
- TNF protein inhibits the reaction [Sirolimus inhibits the reaction [Isoproterenol results in increased expression of TNF mRNA]] (PMID 25045214, 25045214)
- TNF protein inhibits the reaction [Sirolimus inhibits the reaction [Isoproterenol results in increased expression of TNF protein]] (PMID 25045214)
- Tretinoin inhibits the reaction [Isoproterenol results in increased expression of TNF protein] (PMID 32007421)
- zingiberene inhibits the reaction [Isoproterenol results in increased expression of TNF mRNA] (PMID 33242989)
- zingiberene inhibits the reaction [Isoproterenol results in increased expression of TNF protein] (PMID 33242989)
- 5-Methoxypsoralen inhibits the reaction [Isoproterenol results in increased expression of TNNI3 protein] (PMID 35815753)
- anethole inhibits the reaction [Isoproterenol results in increased expression of TNNI3 protein] (PMID 35430261)
- ferruginol inhibits the reaction [Isoproterenol results in increased expression of TNNI3 protein] (PMID 32946155)
- Glyburide promotes the reaction [Isoproterenol results in increased expression of TNNI3 protein] (PMID 35305975)
- pyrvinium inhibits the reaction [Glyburide promotes the reaction [Isoproterenol results in increased expression of TNNI3 protein]] (PMID 35305975)
- pyrvinium inhibits the reaction [Isoproterenol results in increased expression of TNNI3 protein] (PMID 35305975)
- Quercetin inhibits the reaction [Isoproterenol results in increased secretion of TNNI3 protein] (PMID 27527349)
- Rosuvastatin Calcium inhibits the reaction [Isoproterenol results in increased expression of TNNI3 protein] (PMID 32007421, 35130744)
- thymoquinone inhibits the reaction [Isoproterenol results in increased secretion of TNNI3 protein] (PMID 35940283)
- Tretinoin inhibits the reaction [Isoproterenol results in increased expression of TNNI3 protein] (PMID 32007421)
- xanthone inhibits the reaction [Isoproterenol results in increased expression of TNNI3 protein] (PMID 36414029)
- zingiberene inhibits the reaction [Isoproterenol results in increased expression of TNNI3 mRNA] (PMID 33242989)
- zingiberene inhibits the reaction [Isoproterenol results in increased expression of TNNI3 protein] (PMID 33242989)
- Isoproterenol results in increased expression of and results in increased secretion of TNNT1 protein (PMID 26056852)
- oleuropein inhibits the reaction [Isoproterenol results in increased expression of and results in increased secretion of TNNT1 protein] (PMID 26056852)
- 5-Methoxypsoralen inhibits the reaction [Isoproterenol results in increased expression of TNNT2 protein] (PMID 35815753)
- Ellagic Acid inhibits the reaction [Isoproterenol results in increased expression of TNNT2 protein] (PMID 21762681)
- ferruginol inhibits the reaction [Isoproterenol results in increased expression of TNNT2 protein] (PMID 32946155)
- Gallic Acid inhibits the reaction [Isoproterenol results in increased secretion of TNNT2 protein] (PMID 19146839)
- Lutein inhibits the reaction [Isoproterenol results in decreased expression of TNNT2 protein] (PMID 34435724)
- naringin inhibits the reaction [Isoproterenol results in increased expression of TNNT2 protein] (PMID 17188415)
- Quercetin inhibits the reaction [Isoproterenol results in increased secretion of TNNT2 protein] (PMID 25537132)
- Vincristine inhibits the reaction [Isoproterenol results in increased secretion of TNNT2 protein] (PMID 25537132)
- Acetylcysteine inhibits the reaction [Isoproterenol results in increased expression of and results in increased phosphorylation of TP53 protein] (PMID 32924446)
- Isoproterenol results in increased expression of and results in increased phosphorylation of TP53 protein (PMID 32924446)
- pifithrin inhibits the reaction [Isoproterenol results in increased expression of and results in increased phosphorylation of TP53 protein] (PMID 32924446)
- Lutein inhibits the reaction [Isoproterenol results in decreased expression of TXN protein] (PMID 34435724)
- Lutein inhibits the reaction [Isoproterenol results in increased expression of TXNIP protein] (PMID 34435724)
- Edaravone inhibits the reaction [Isoproterenol results in increased expression of UCP2 mRNA] (PMID 16580698)
- Edaravone inhibits the reaction [Isoproterenol results in increased expression of UCP2 protein] (PMID 16580698)
- natakalim inhibits the reaction [Isoproterenol results in decreased expression of VASP protein] (PMID 27890915)
- zingiberene inhibits the reaction [Isoproterenol results in increased expression of VEGFA mRNA] (PMID 33242989)

Effects on cell and tissue processes:
- Catechin inhibits the reaction [Isoproterenol affects 2-oxoglutarate metabolic process], in Heart, Mitochondria (PMID 23261676)
- Isoproterenol affects 2-oxoglutarate metabolic process, in Heart, Mitochondria (PMID 23261676)
- [Isoproterenol co-treated with Guanylyl Imidodiphosphate] results in increased activation of adenylate cyclase activity, in Cerebral Cortex, Cell Membrane (PMID 1653373)
- Lithium Carbonate inhibits the reaction [[Isoproterenol co-treated with Guanylyl Imidodiphosphate] results in increased activation of adenylate cyclase activity], in Cerebral Cortex, Cell Membrane (PMID 1653373)
- diphenyleneiodonium inhibits the reaction [Glucose promotes the reaction [Isoproterenol results in increased adenylate cyclase-activating G protein-coupled receptor signaling pathway]], in Embryo, Mammalian, Aorta, Thoracic, Muscle, Smooth, Vascular, Cell Line (PMID 18441196)
- Glucose promotes the reaction [Isoproterenol results in increased adenylate cyclase-activating G protein-coupled receptor signaling pathway], in Embryo, Mammalian, Aorta, Thoracic, Muscle, Smooth, Vascular, Cell Line (PMID 18441196)
- Isoproterenol results in increased adenylate cyclase-activating G protein-coupled receptor signaling pathway, in Embryo, Mammalian, Muscle, Smooth, Vascular, Cell Line (PMID 16962941)
- Isoproterenol results in increased adenylate cyclase-activating G protein-coupled receptor signaling pathway, in Aorta, Thoracic, Muscle, Smooth, Vascular, Cells, Cultured (PMID 18055527)
- Isoproterenol results in increased adenylate cyclase-activating G protein-coupled receptor signaling pathway, in Embryo, Mammalian, Aorta, Thoracic, Muscle, Smooth, Vascular, Cell Line (PMID 18441196)
- Peroxynitrous Acid promotes the reaction [Isoproterenol results in increased adenylate cyclase-activating G protein-coupled receptor signaling pathway], in Aorta, Thoracic, Muscle, Smooth, Vascular, Cells, Cultured (PMID 18055527)
- S-Nitroso-N-Acetylpenicillamine promotes the reaction [Isoproterenol results in increased adenylate cyclase-activating G protein-coupled receptor signaling pathway], in Embryo, Mammalian, Muscle, Smooth, Vascular, Cell Line (PMID 16962941)
- Isoproterenol results in increased aldosterone biosynthetic process, in Plasma (PMID 24117263)
- Quercetin inhibits the reaction [Isoproterenol results in increased aldosterone biosynthetic process], in Plasma (PMID 24117263)
- Rutin inhibits the reaction [Isoproterenol results in increased aldosterone biosynthetic process], in Plasma (PMID 24117263)
- benidipine inhibits the reaction [Isoproterenol results in decreased antioxidant activity], in Heart (PMID 25269373)
- Isoproterenol results in decreased antioxidant activity, in Heart (PMID 25269373)
- Isoproterenol results in increased apoptotic chromosome condensation, in Myocardium, Cell Nucleus (PMID 37806379)
- punicalagin inhibits the reaction [Isoproterenol results in increased apoptotic chromosome condensation], in Myocardium, Cell Nucleus (PMID 37806379)
- Isoproterenol inhibits the reaction [Staurosporine results in increased apoptotic DNA fragmentation], in Heart Ventricles, Myocytes, Cardiac, Cells, Cultured (PMID 11093795)
- Isoproterenol results in increased apoptotic DNA fragmentation, in Heart Ventricles (PMID 16116328)
- Perindopril inhibits the reaction [Isoproterenol results in increased apoptotic DNA fragmentation], in Heart Ventricles (PMID 16116328)
- Propranolol inhibits the reaction [Isoproterenol inhibits the reaction [Staurosporine results in increased apoptotic DNA fragmentation]], in Heart Ventricles, Myocytes, Cardiac, Cells, Cultured (PMID 11093795)
- Acetylcysteine inhibits the reaction [Isoproterenol results in increased apoptotic process], in Myocytes, Cardiac, Cell Line (PMID 32924446)
- CASP8 protein affects the reaction [Isoproterenol results in increased apoptotic process], in Myocytes, Cardiac, Cells, Cultured (PMID 19001025)
- Drugs, Chinese Herbal inhibits the reaction [Isoproterenol results in increased apoptotic process], in Myocardium (PMID 12577380)
- erdosteine inhibits the reaction [Isoproterenol results in increased apoptotic process], in Heart (PMID 33210414)
- FASLG protein affects the reaction [Isoproterenol results in increased apoptotic process], in Myocytes, Cardiac, Cells, Cultured (PMID 19001025)
- Isoproterenol affects apoptotic process, in Heart (PMID 24286936)
- Isoproterenol inhibits the reaction [2-chloro-N(6)-(3-iodobenzyl)adenosine-5'-N-methyluronamide results in increased apoptotic process], in Myocytes, Cardiac, Cells, Cultured (PMID 10854059)
- Isoproterenol inhibits the reaction [Calcitriol results in increased apoptotic process], in Cell Line, Tumor (PMID 9042612)
- Isoproterenol inhibits the reaction [Staurosporine results in increased apoptotic process], in Heart Ventricles, Myocytes, Cardiac, Cells, Cultured (PMID 11093795)
- Isoproterenol results in increased apoptotic process, in Heart Ventricles, Myocardium, Myocytes, Cardiac (PMID 21268078)
- Isoproterenol results in increased apoptotic process, in Myocytes, Cardiac, Cells, Cultured (PMID 11028503, 19001025)
- Isoproterenol results in increased apoptotic process, in Myocardium (PMID 12577380)
- Isoproterenol results in increased apoptotic process, in Heart Ventricles, Myocytes, Cardiac, Cells, Cultured (PMID 9751683)
- Isoproterenol results in increased apoptotic process, in Myocytes, Cardiac (PMID 27491814)
- Isoproterenol results in increased apoptotic process, in Heart Ventricles (PMID 16116328)
- Isoproterenol results in increased apoptotic process, in Heart (PMID 24954035, 33210414)
- Isoproterenol results in increased apoptotic process, in Myocytes, Cardiac, Cell Line (PMID 32924446)
- NOL3 protein affects the reaction [CASP8 protein affects the reaction [Isoproterenol results in increased apoptotic process]], in Myocytes, Cardiac, Cells, Cultured (PMID 19001025)
- NOL3 protein inhibits the reaction [Isoproterenol results in increased apoptotic process], in Myocytes, Cardiac, Cells, Cultured (PMID 19001025)
- PD 150606 inhibits the reaction [Isoproterenol results in increased apoptotic process], in Heart Ventricles, Myocardium, Myocytes, Cardiac (PMID 21268078)
- Perindopril inhibits the reaction [Isoproterenol results in increased apoptotic process], in Heart Ventricles (PMID 16116328)
- [Phenylephrine co-treated with Isoproterenol] results in increased apoptotic process, in Pulmonary Alveoli, Epithelial Cells, Cells, Cultured (PMID 11504689)
- pifithrin inhibits the reaction [Isoproterenol results in increased apoptotic process], in Myocytes, Cardiac, Cell Line (PMID 32924446)
- Propranolol inhibits the reaction [Isoproterenol inhibits the reaction [Calcitriol results in increased apoptotic process]], in Cell Line, Tumor (PMID 9042612)
- Propranolol inhibits the reaction [Isoproterenol inhibits the reaction [Staurosporine results in increased apoptotic process]], in Heart Ventricles, Myocytes, Cardiac, Cells, Cultured (PMID 11093795)
- Propranolol inhibits the reaction [Isoproterenol results in increased apoptotic process], in Heart Ventricles, Myocardium, Myocytes, Cardiac (PMID 21268078)
- S100A9 protein affects the reaction [Isoproterenol results in increased apoptotic process], in Myocytes, Cardiac, Cell Line (PMID 32924446)
- Isoproterenol results in decreased ATP biosynthetic process, in Heart, Mitochondria (PMID 26721194)
- Isoproterenol results in decreased ATP biosynthetic process, in Myocytes, Cardiac, Mitochondria (PMID 27491814)
- Thymol inhibits the reaction [Isoproterenol results in decreased ATP biosynthetic process], in Heart, Mitochondria (PMID 26721194)
- Isoproterenol affects ATP metabolic process, in Heart, Mitochondria (PMID 32865837)
- Isoproterenol affects ATP metabolic process, in Corpus Striatum, Mitochondria (PMID 32865837)
- Isoproterenol affects ATP metabolic process, in Blood, Mitochondria (PMID 32865837)
- Isoproterenol affects ATP metabolic process, in Heart (PMID 35305975)
- [Isoproterenol affects ATP metabolic process] which results in decreased abundance of Adenosine Triphosphate, in Heart, Mitochondria (PMID 32865837)
- [Isoproterenol affects ATP metabolic process] which results in decreased abundance of Adenosine Triphosphate, in Corpus Striatum, Mitochondria (PMID 32865837)
- [Isoproterenol affects ATP metabolic process] which results in decreased abundance of Adenosine Triphosphate, in Heart (PMID 35305975)
- [Isoproterenol affects ATP metabolic process] which results in increased abundance of Adenosine Triphosphate, in Blood, Mitochondria (PMID 32865837)
- pyrvinium inhibits the reaction [[Isoproterenol affects ATP metabolic process] which results in decreased abundance of Adenosine Triphosphate], in Heart (PMID 35305975)
- sodium thiosulfate inhibits the reaction [[Isoproterenol affects ATP metabolic process] which results in decreased abundance of Adenosine Triphosphate], in Heart, Mitochondria (PMID 32865837)
- sodium thiosulfate inhibits the reaction [[Isoproterenol affects ATP metabolic process] which results in decreased abundance of Adenosine Triphosphate], in Corpus Striatum, Mitochondria (PMID 32865837)
- sodium thiosulfate inhibits the reaction [[Isoproterenol affects ATP metabolic process] which results in increased abundance of Adenosine Triphosphate], in Blood, Mitochondria (PMID 32865837)
- Arbutin inhibits the reaction [Isoproterenol results in increased beta-glucosidase activity], in Heart (PMID 32757845)
- Isoproterenol results in increased beta-glucosidase activity, in Heart (PMID 32757845)
- Isoproterenol results in increased beta-glucuronidase activity, in Heart, Serum (PMID 25560919)
- Phytic Acid inhibits the reaction [Isoproterenol results in increased beta-glucuronidase activity], in Heart, Serum (PMID 25560919)
- 4-(2-methylthiophenyl)-N-(1,2,3,4-tetrahydronaphthalen-1-yl)-1-piperazinehexanamide inhibits the reaction [Dietary Fats promotes the reaction [Isoproterenol results in increased calcium-dependent ATPase activity]], in Heart (PMID 32329363)
- 4-(2-methylthiophenyl)-N-(1,2,3,4-tetrahydronaphthalen-1-yl)-1-piperazinehexanamide inhibits the reaction [Isoproterenol promotes the reaction [Dietary Fats results in increased calcium-dependent ATPase activity]], in Heart (PMID 32329363)
- Atorvastatin inhibits the reaction [Dietary Fats promotes the reaction [Isoproterenol results in increased calcium-dependent ATPase activity]], in Heart (PMID 32329363)
- Atorvastatin inhibits the reaction [Isoproterenol promotes the reaction [Dietary Fats results in increased calcium-dependent ATPase activity]], in Heart (PMID 32329363)
- Dietary Fats promotes the reaction [Isoproterenol results in increased calcium-dependent ATPase activity], in Heart (PMID 32329363)
- Glyburide promotes the reaction [Isoproterenol results in increased calcium-dependent ATPase activity], in Heart (PMID 35305975)
- Isoproterenol promotes the reaction [Dietary Fats results in increased calcium-dependent ATPase activity], in Heart (PMID 32329363)
- Isoproterenol results in increased calcium-dependent ATPase activity, in Heart (PMID 32329363, 35305975, 38439645)
- p-coumaric acid inhibits the reaction [Isoproterenol results in increased calcium-dependent ATPase activity], in Heart (PMID 38439645)
- pyrvinium inhibits the reaction [Glyburide promotes the reaction [Isoproterenol results in increased calcium-dependent ATPase activity]], in Heart (PMID 35305975)
- pyrvinium inhibits the reaction [Isoproterenol results in increased calcium-dependent ATPase activity], in Heart (PMID 35305975)
- SB 269970 affects the reaction [Dietary Fats promotes the reaction [Isoproterenol results in increased calcium-dependent ATPase activity]], in Heart (PMID 32329363)
- SB 269970 affects the reaction [Isoproterenol promotes the reaction [Dietary Fats results in increased calcium-dependent ATPase activity]], in Heart (PMID 32329363)
- Isoproterenol results in increased calcium import into the mitochondrion, in Heart, Mitochondria (PMID 32627257)
- sinapinic acid inhibits the reaction [Isoproterenol results in increased calcium import into the mitochondrion], in Heart, Mitochondria (PMID 32627257)
- Catechin inhibits the reaction [Isoproterenol affects calcium ion homeostasis], in Heart, Mitochondria (PMID 23261676)
- Isoproterenol affects calcium ion homeostasis, in Heart, Mitochondria (PMID 23261676)
- Isoproterenol affects calcium ion homeostasis, in Heart (PMID 38439645)
- Isoproterenol affects calcium ion homeostasis, in Serum (PMID 38439645)
- [Isoproterenol affects calcium ion homeostasis] which results in decreased abundance of Calcium, in Heart (PMID 38439645)
- [Isoproterenol affects calcium ion homeostasis] which results in decreased abundance of Calcium, in Serum (PMID 38439645)
- p-coumaric acid inhibits the reaction [[Isoproterenol affects calcium ion homeostasis] which results in decreased abundance of Calcium], in Heart (PMID 38439645)
- p-coumaric acid inhibits the reaction [[Isoproterenol affects calcium ion homeostasis] which results in decreased abundance of Calcium], in Serum (PMID 38439645)
- Isoproterenol inhibits the reaction [2-chloro-N(6)-(3-iodobenzyl)adenosine-5'-N-methyluronamide results in increased calcium-mediated signaling], in Myocytes, Cardiac, Cells, Cultured (PMID 10854059)
- Isoproterenol results in increased calcium-mediated signaling, in Myocytes, Cardiac, Cells, Cultured (PMID 9769226)
- Isoproterenol results in increased cAMP transport, in Vas Deferens (PMID 39151807)
- [Isoproterenol results in increased cAMP transport] which results in increased secretion of Cyclic AMP, in Vas Deferens, Extracellular Space (PMID 39151807)
- verlukast inhibits the reaction [[Isoproterenol results in increased cAMP transport] which results in increased secretion of Cyclic AMP], in Vas Deferens, Extracellular Space (PMID 39151807)
- Alloxan inhibits the reaction [Isoproterenol results in increased cardiac muscle contraction], in Heart (PMID 132978)
- [Calcium co-treated with Isoproterenol] results in increased cardiac muscle contraction, in Heart (PMID 1660941)
- Isoproterenol affects the reaction [cupric chloride results in decreased cardiac muscle contraction], in Heart Ventricles, Papillary Muscles (PMID 29772264)
- Isoproterenol results in increased cardiac muscle contraction, in Heart (PMID 132978, 2153472)
- Streptozocin inhibits the reaction [Isoproterenol results in increased cardiac muscle contraction], in Heart (PMID 132978)
- Isoproterenol results in increased cardiac muscle hypertrophy, in Embryo, Mammalian, Myoblasts, Cell Line (PMID 32686902)
- Isoproterenol results in increased cardiac muscle hypertrophy, in Fetus, Myocytes, Cardiac, Cell Line (PMID 37611474)
- swietenine inhibits the reaction [Isoproterenol results in increased cardiac muscle hypertrophy], in Embryo, Mammalian, Myoblasts, Cell Line (PMID 32686902)
- caryophyllene inhibits the reaction [Isoproterenol results in increased cardiac Troponin complex], in Serum (PMID 34816538)
- Isoproterenol results in increased cardiac Troponin complex, in Serum (PMID 34816538)
- Isoproterenol affects carnitine metabolic process, in Heart (PMID 32924446)
- [Isoproterenol affects carnitine metabolic process] which results in decreased abundance of Acetylcarnitine, in Heart (PMID 32924446)
- Carvedilol inhibits the reaction [Isoproterenol results in decreased catalase activity], in Plasma (PMID 25496245)
- imetit inhibits the reaction [Isoproterenol results in decreased catalase activity], in Plasma (PMID 25496245)
- Isoproterenol results in decreased catalase activity, in Plasma (PMID 25496245)
- [Calcium co-treated with Isoproterenol] results in increased cell death, in Heart (PMID 1660941)
- Isoproterenol inhibits the reaction [Lipopolysaccharides results in increased cell death], in Retina, Cells, Cultured (PMID 12967722)
- Isoproterenol results in increased cell death, in Myocytes, Cardiac (PMID 25794854)
- Vanillic Acid inhibits the reaction [Isoproterenol results in increased cell death], in Myocytes, Cardiac (PMID 25794854)
- Butoxamine inhibits the reaction [Isoproterenol inhibits the reaction [AGT protein results in increased cell population proliferation]], in Aorta, Muscle, Smooth, Vascular, Cells, Cultured (PMID 19483313)
- Isoproterenol affects cell population proliferation, in Myocytes, Cardiac, Cells, Cultured (PMID 28099878)
- Isoproterenol inhibits the reaction [AGT protein results in increased cell population proliferation], in Aorta, Muscle, Smooth, Vascular, Cells, Cultured (PMID 19483313)
